C1a-C2a:*-*:C1c-C2c; C1c-C2c:*-*:C1a+C1a+C5a-C1a+C2a+C5a
KEGG reaction class RC00148 (atom-type changes at the reaction centre, the different atoms and the matched atoms)

## Substrate-product pairs
  2-Methylpropanoyl-CoA / 2-Methylprop-2-enoyl-CoA

## Reactions
  2-Methylpropanoyl-CoA + Acceptor <=> 2-Methylprop-2-enoyl-CoA + Reduced acceptor (R02661)

## Pathways
  Valine, leucine and isoleucine degradation (rn00280)
  Metabolic pathways (rn01100)

## Orthologs
  butyryl-CoA dehydrogenase [EC:1.3.8.1] (K00248)
  acyl-CoA dehydrogenase [EC:1.3.8.7] (K00249)
  short/branched chain acyl-CoA dehydrogenase [EC:1.3.99.12] (K09478)
  short/branched chain acyl-CoA dehydrogenase [EC:1.3.99.12] (K11410)
  isobutyryl-CoA dehydrogenase [EC:1.3.99.-] (K11538)
